Organism: Shigella flexneri serotype 5b (strain 8401)

Sub-pathway: ppGpp from GTP
Step 2 of 2: Guanosine-5'-triphosphate,3'-diphosphate pyrophosphatase, gene gppA (SFV_3725), UniProt Q0SYW9, EC 3.6.1.40
  guanosine 3'-diphosphate 5'-triphosphate + H2O = guanosine 3',5'-bis(diphosphate) + phosphate + H(+) [RHEA:13073]
  Evidence for the pathway: by sequence model

Pathway: ppGpp biosynthesis (purine metabolism) in Shigella flexneri serotype 5b (strain 8401).
